superpathway of methylsalicylate metabolism

Organisms with evidence: Nicotiana tabacum, Solanum lycopersicum, Solanum tuberosum
Source: PlantCyc 17.0

Identifier: PWY18C3-25
Pathway class: Phenylpropanoid Derivative Biosynthesis
Sub-pathways: methylsalicylate biosynthesis
Linked pathways: salicylate -> salicylate biosynthesis III
Expected taxonomic range: Magnoliopsida
References: PMID 9881368, 24692651, 22633806, 22677284, 23955880, 26197563, 16222805, 11960742, 20462477, 23383981, 12921438, 17810266, 15283665, 17904410, 17916738, 17916698, 19131332, 21311035, 2088175, 11459065, 7858199, 9489012, 12297650, 15337097, 25584724, 27303403, 19889876, 20070566, 20059742, 12223676, 14673096, 20687805, 20621100, 23956261

Summary:
Methylsalicylate is an organic volatile compound (VOC) of which more than 400 have been detected in plants [PMID 9881368] and known to play important roles in defining taste and aroma in fruits such as tomato [PMID 24692651]. For the economically important crop tomato it has been shown that the composition of the volatiles released by tomato fruits influences the preference and, consequently, purchase behavior of consumers [PMID 22633806, 22677284]. Although hundreds of VOCs have been found in tomato, methylsalicylate belongs to the few aroma and flavor forming volatile compounds which are above the range of olfactory threshold perceivable by humans. The hydroxylated benzoic acid derivatives salicylate and methylsalicylate like many VOCs are involved in many developmental processes in plants including defense against pests [PMID 23955880, 26197563, 16222805], reproductive biology [PMID 11960742, 20462477, 23383981, 12921438] and are also used as food and medicinal additives for the benefit of humans. Most importantly, salicylate is known as an hormone that is involved in systemic disease resistant in plants, also referred to as systemic acquired resistance (SAR) [PMID 17810266, 15283665, 17904410]. It has been proposed to be involved in the activation of plant defensive actions at both the infection as well as distal, uninfected sites, hence acting systemically. In addition, growing evidence points to methylsalicylate as the transmitted signal [PMID 17916738, 17916698, 19131332, 21311035]. Plant defense is based on the interaction between pathogen and host on the molecular level, often referred to as gene-for-gene interaction [PMID 2088175] which elicits a response such as ion flux changes, increased production of reactive oxygen species (ROS) or the release/production of salicylate, nitric oxide and increased expression of pathogen related (PR) genes [PMID 11459065]. There are still many open questions regarding the SAR immune response in plants but a clearer picture of the process has been obtained over the last years (reviewed in [PMID 7858199]). Salicylate can be biosynthesized (see methylsalicylate biosynthesis) and metabolized in plants in various ways and may occur as a methylated [PMID 9489012] (see methylsalicylate biosynthesis) or glucose conjugated compound [PMID 12297650] (compare with phenylpropanoid volatiles glycoconjugation (tomato)). With regard to the biosynthesis of methylsalicylate (see methylsalicylate biosynthesis) a cDNA encoding a salicylate O-methyltransferase (SAMT1) has been identified in tomato and shown that the SAMT1 encoded protein was very specific for salicylate forming methylsalicylate, hence acting as a salicylate 1-O-methyltransferase [PMID 20070566]. The silencing of SAMT1 made tomato plants more prone towards the root fungus Fusarium oxysporum and a higher infection rate by spider mites (Tetranychus urticae) was observed, indicating that SAMT1 and its encoded enzyme is able to interfere with direct and indirect plant defense reactions [PMID 20059742]. The formed methylsalicylate can be degraded to salicylate (see methylsalicylate degradation) by the action of a methylsalicylate esterase, e.g. SABP2 which was studied in Nicotiana tabacum with respect to local and systemic resistance against the tobacco mosaic virus (TMV) [PMID 12223676, 14673096] and in Solanum tuberosum in which the MES1 encoded methylsalicylate esterase was shown to elicit SAR in this plant [PMID 20687805]. The mechanism through which salicylate operates in the SAR immune response appears to be via methylsalicylate, which functions as a mobile signal in the phloem [PMID 17916738] and is re-converted to salicylate at the target issues by the action of the methylsalicylate esterase. The released salicylate then initiates the SAR response and induces the expression of NPR genes [PMID 15337097]. In summary, it was demonstrated that the SABP2 encoded methylsalicylate esterase does not act as receptor in the SAR immune response but rather as a biochemical mediator in the SAR signaling pathway [PMID 20621100]. Consequently, salicylate may not act as an receptor in the traditional sense but rather through many targets in various developmental processes related to biochemistry, physiology and pathology in plants and animals ([PMID 14673096, 25584724] and summarized in [PMID 27303403]). Finally, conjugated methylsalicylate derivatives are responsible for the aroma of tomato fruits referred to as 'smoky' which originates from the glycosidic cleavage of phenylpropanoid related diglycosides. Volatile aglycones conjugated with a hexosepentose moiety to give off the 'smoky' aroma are guaiacol [PMID 9881368] (see guaiacol biosynthesis) but also methylsalicylate (see methylsalicylate biosynthesis) and eugenol [PMID 19889876] (see eugenol and isoeugenol biosynthesis).. Phenylpropanoid volatiles (PhP-V) have been found in tomato fruits as cleavable diglycosides and non-cleavable triglycosides [PMID 19889876] which defines the release and storage of PhP-Vs in the fruits. The catalyzing glucosyltransferase encoded by NSGT1 in Solanum lycopersicum was well correlated with the glycosylation pattern in tomato fruits and biochemical assays confirmed the substrate specificity of the protein to glucosylate phenylpropanoid volatile diglycosides to form the corresponding non-cleavable triglycosides [PMID 23956261].

Reaction steps:
1. UDP-α-D-glucose + methylsalicylate => methylsalicylate-2-O-β-D-glucoside + UDP + H+ (EC 2.4.1; RXN-20310)
   no enzyme is linked to this step in the database
2. UDP-α-D-xylose + methylsalicylate-2-O-β-D-glucoside => methylsalicylate O-β-D-xylopyranosyl-(1->6)-O-β-D-glucopyranoside + UDP + H+ (EC 2.4.1; RXN18C3-56)
   no enzyme is linked to this step in the database
3. methylsalicylate O-β-D-xylopyranosyl-(1->6)-O-β-D-glucopyranoside + UDP-α-D-glucose => methylsalicylate 2-O-β-D-glucopyranosyl-(1-> 2)-[O-β-D-xylopyranosyl-(1-> 6)]-O-β-D-glucopyranoside + UDP + H+ (EC 2.4.1; RXN18C3-58)
   enzyme: methylsalicylate β-primeveroside 2-O-glucosyltransferase [Solanum lycopersicum], encoded by NSGT1; evidence: PMID 23956261. Note: A combinatorial approach including complementary metabolomics, trait locus mapping, tomato genome sequence data and untargeted gene expression analysis allowed the identification of the gene NSGT1 presumably encoding for a phenylpropanoid volatile diglycoside glucosyltransferase in Solanum lycopersicum. In essence, NSGT1 was identified by comparative sequence analysis, also referred to as next-generation transcript sequencing, of 'smoky' versus 'non-smoky' tomato plants. 'Smoky' plants are characterized by the release of volatiles causing the 'smoky' property whereas the 'non-smoky' plants did not release such volatiles by forming respective triglycosides resistant against deglycosylation. Sequence analysis with glycosyltransferases known to catalyze similar reactions of glycosylating phenylpropanoid volatiles (PhP-V) revealed the affiliation of NSGT1 to the glycoside glycosyltransferase (GGT) clade which is characterized by enzymes involved in the extension of the glycosidic side chain but not in the glycosylation of aglycones. The expression of NSGT1 was well correlated with the glycosylation pattern in tomato fruits. The gene NSGT1 was recombinant expressed in E. coli and purified to homogeneity. Biochemical assays with crude recombinant protein extracts were used to determine the substrate specificity of the protein. The phenylpropanoid volatile diglycoside glucosyltransferase (NSGT1) was able to glucosylate phenylpropanoid volatile diglycosides such as guaiacol O-β-D-xylopyranosyl-(1->6)-O-β-D-glucopyranoside, methylsalicylate O-β-D-xylopyranosyl-(1->6)-O-β-D-glucopyranoside and eugenol O-β-D-xylopyranosyl-(1->6)-O-β-D-glucopyranoside forming the triglycosides guaiacol 2-O-β-D-glucopyranosyl-(1 -> 2)-[O-β-D-xylopyranosyl-(1 -> 6)]-O-β-D-glucopyranoside, methylsalicylate 2-O-β-D-glucopyranosyl-(1 -> 2)-[O-β-D-xylopyranosyl-(1 -> 6)]-O-β-D-glucopyranoside and eugenol 2-O-β-D-glucopyranosyl-(1 -> 2)-[O-β-D-xylopyranosyl-(1 -> 6)]-O-β-D-glucopyranoside, respectively. No activity was observed when the respective aglycones were added to the assay. Both substrate PhP-V diglycosides and their corresponding triglycoside products had been identified in the metabolic profile of 'non-smoky' tomato plants. In addition, the molecular function of the NSGT1 encoded PhP-V diglycoside glucosyltransferase was further confirmed in in vivo experiments replacing the nonfunctional nsgt1 in 'smoky' tomato plants with a copy of the functional NSGT1 gene ('non-smoky'), which changed the metabolic profile of the 'smoky' plant to 'non-smoky' plant with no release of corresponding volatiles. Moreover, a sensory panel corroborated the loss of the 'smoky' attribute in transformed 'smoky' tomato plants overexpressing NSGT1.
4. methylsalicylate + H2O => H+ + salicylate + methanol (EC 3.1.1.1; RXNQT-4366)
   enzyme: methyl salicylate methylesterase [Arabidopsis thaliana], encoded by AT2G23580; evidence: PMID 18643994. Note: This enzyme has methylesterase activity against methyl salicylate (MeSA) in vitro but its biological activity in vivo has not been determined [PMID 18643994, 18467465]. It also has some activity against MeIAA in vitro, but only about 30% of the activity it shows against MeSA.
   enzyme: methyl salicylate methylesterase [Arabidopsis thaliana], encoded by AT2G23560; evidence: PMID 18467465. Note: This enzyme has methylesterase activity against methyl indole-3-acetate (MeIAA) and methyl salicylate (MeSA) in vitro but its biological activity in vivo has not been determined. Transcript levels for this gene are up-regulated following pathogen attack.
   enzyme: methyl salicylate methylesterase [Arabidopsis thaliana], encoded by ME8 (AT2G23600); evidence: PMID 18467465, 18643994. Note: This enzyme has methylesterase activity against methyl indole-3-acetate (MeIAA), methyl salicylate (MeSA), and methyl jasmonate (MeJA) in vitro but its biological activity in vivo has not been determined. It has a much higher affinity for MeSA than for MeJA and MeIAA in vitro.
   enzyme: methylsalicylate esterase [Nicotiana tabacum], gene not recorded; inhibited by salicylate (competitive), acibenzolar-S-methyl (competitive); evidence: PMID 12223676, 14673096, 15668381, 20621100. Note: A partially purified protein from leaves of Nicotiana tabacum was found to display a high affinity towards salicylate with an apparent dissociation constant of 90 nM. The protein was named salicylic acid-binding protein (SABP2) and was studied with respect to immune responses of plants such as the systemic acquired resistance (SAR). Further studies reported the purification and biochemical characterization of SABP2 indicating a molecular function as lipase/esterase involved in the signaling pathway of SAR. The encoding gene was recombinant expressed in E. coli, purified to homogeneity and subjected to biochemical assays. It could be demonstrated that the silencing of the SABP2 gene resulted in a strong progression of the tobacco mosaic virus (TMV) indicating that the SABP2 encoded protein was required for local and systemic resistance against this virus. The catalytic properties of the SABP2 encoded protein showed that the protein exhibits methylsalicylate esterase activity which was significantly inhibited by the product of the reaction salicylate. The highly purified protein was crystallized and its 3D structure in the absence and presence of salicylate (SA) investigated. The structural data of the protein confirmed its affiliation with the α/β hydrolase superfamily of enzymes as proposed earlier (), showed the existence of two domains, a core domain and a cap domain with the C-terminal of the core domain harboring the active site of the enzyme and indicated that the protein probably existed as a homodimer. The catalytic triad characteristic for the α/β hydrolase superfamily (Ser-81, His-238, and Asp-210) was present in SABP2 with Ser-81 being determined as essential for esterase activity. In addition, the SABP2 encoded methylsalicylate esterase was also active with acibenzolar-S-methyl (ASM) forming acibenzolar in the process. The synthetic acibenzolar-S-methyl is an even better inhibitor than salicylate of the reaction. The former is widely used in agriculture to elicit defense against pathogens and also appears to activate the SAR signal pathway. SABP2 silenced plants treated with ASM do not induce the expression of pathogenesis related (PR) genes, especially PR-1 whereas the same plants treated with the esterase product acibenzolar elicit a SAR response. This indicates that the SABP2 encoded methylsalicylate esterase does not act as receptor for SAR but rather as a biochemical mediator in the SAR signaling pathway.
   enzyme: methylsalicylate esterase [Solanum tuberosum], encoded by MES1; inhibited by 2,2,2,2'-tetra-fluoroacetophenone (competitive), salicylate (competitive); evidence: PMID 20687805. Note: Utilizing the methylsalicylate esterase (SABP2) from tobacco as probe, the ortholog gene for Solanum tuberosum was identified by screening a expressed sequence tag (EST) database. The cDNA (MES1) was recombinant expressed in E. coli and biochemically characterized. It could be demonstrated that the MES1 encoded protein was able to catalyze the conversion of methylsalicylate to salicylate. The MES1 gene shares a high homology on the amino acid level with SABP2 (75.6%) and also possesses the catalytic triad (Ser-82, His-240, and Asp-211) characteristic for the α/β hydrolase superfamily of enzymes. The molecular function of the MES1 encoded protein as methylsalicylate esterase was also demonstrated in a complementation analysis in which MES1 from Solanum tuberosum was able to restore the low concentrations of methylsalicylate, salicylate (including salicylate glucosides) and the systemic acquired resistance (SAR) response of SABP2-silenced transgenic Nicotiana tabacum plants to standard values found in the wild type. In general, silencing of MES1 in Solanum tuberosum elicited a different SAR, increased the level of methylsalicylate at induced leaves under concurrent decreased levels of salicylate at distal, untreated tissues and diminished the expression of pathogen-related (PR) genes, e.g. PR-1.
   enzyme: methyl salicylate methylesterase [Arabidopsis thaliana], encoded by AT2G23620; evidence: PMID 18467465, 18643994. Note: This enzyme has methylesterase activity against methyl indole-3-acetate (MeIAA), methyl salicylate (MeSA), and methyl jasmonate (MeJA) in vitro. MES1 has a much higher activity with MeSA than MeIAA or MeJA in vitro. In addition, it can complement the systemic acquired resistance (SAR)-deficient phenotype of tobacco plants with reduced SABP2 expression. And, its transcript levels are up-regulated in response to pathogen attack. All of these suggest that MES1 likely plays a role in SA metabolism and SAR responses in vivo.
   enzyme: methyl salicylate methylesterase [Arabidopsis thaliana], encoded by AT4G37150; evidence: PMID 18467465, 18643994. Note: This enzyme has methylesterase activity against methyl indole-3-acetate (MeIAA), methyl salicylate (MeSA), and methyl jasmonate (MeJA) in vitro but its biological activity in vivo has not been conclusively determined. MES9 has higher activity with MeSA than MeIAA or MeJA in vitro. In addition, it can complement the systemic acquired resistance (SAR)-deficient phenotype of tobacco plants with reduced SABP2 expression. And, its transcript levels are up-regulated in response to pathogen attack. All of these suggest that MES9 likely plays a role in SA metabolism and SAR responses in vivo.
[methylsalicylate biosynthesis]
5. S-adenosyl-L-methionine + salicylate => methylsalicylate + S-adenosyl-L-homocysteine (EC 2.1.1.274; RXN-6723)
   enzyme: Peaxi162Scf00423g00119 [Petunia axillaris], encoded by Peaxi162Scf00423g00119
   enzyme: Peaxi162Scf03967g00005 [Petunia axillaris], encoded by Peaxi162Scf03967g00005
   enzyme: Peaxi162Scf00423g00020 [Petunia axillaris], encoded by Peaxi162Scf00423g00020
   enzyme: Peaxi162Scf00363g00003 [Petunia axillaris], encoded by Peaxi162Scf00363g00003
   enzyme: Peaxi162Scf00047g01123 [Petunia axillaris], encoded by Peaxi162Scf00047g01123
   enzyme: Peaxi162Scf00536g00911 [Petunia axillaris], encoded by Peaxi162Scf00536g00911
   enzyme: Peaxi162Scf00901g00420 [Petunia axillaris], encoded by Peaxi162Scf00901g00420
   enzyme: Peaxi162Scf01586g00008 [Petunia axillaris], encoded by Peaxi162Scf01586g00008
   enzyme: Peaxi162Scf01586g00007 [Petunia axillaris], encoded by Peaxi162Scf01586g00007
   enzyme: Peaxi162Scf00047g00116 [Petunia axillaris], encoded by Peaxi162Scf00047g00116
   enzyme: salicylate 1-O-methyltransferase [Solanum lycopersicum], encoded by SAMT1; evidence: PMID 20070566, 20059742. Note: Searching the TIGR tomato EST database with the sequence information of the benzoate methyltransferase from Petunia a cDNA presumably encoding a salicylate O-methyltransferase has been identified for Solanum lycopersicum. The gene was designated SAMT1, cloned and expressed in E. coli and subjected to biochemical assays to determine catalytic properties of the enzyme. It could be demonstrated that the SAMT1 encoded protein was very specific for salicylate forming methylsalicylate, hence acting as a salicylate 1-O-methyltransferase. This molecular function could be corroborated in in vivo experiments with transgenic plants, bearing either the overexpressed or eliminated gene. Sense lines produced significantly more methylsalicylate than control plants whereas antisense lines were reduced up to 70%, indicating that other methyltransferases may also be involved in the biosynthesis of methylsalicylate. In addition, overexpression of SAMT1 in pathogen infected transgenic plants accumulated higher amounts of both salicylate and methylsalicylate indicating a disruption of the flux in the salicylate biosynthetic pathway. Moreover, silencing of SAMT1 resulted in a higher infection rate by spider mites (Tetranychus urticae) in tomato because this plant pest became virtually undetectable for their predators. The turning-off of SAMT1 also reduced the susceptibility of the tomato plants towards the root fungus Fusarium oxysporum indicating that SAMT1 and its encoded enzyme are able to interfere with direct and indirect plant defense reactions.
   enzyme: S-adenosyl-L-methionine:benzoic acid-salicylic acid carboxymethyltransferase [Arabidopsis thaliana], gene not recorded; activated by (-)-methyl jasmonate, alamethicin; evidence: PMID 14617060. Note: The expression of the Arabidopsis thaliana gene At3g11480 was induced by both biotic and abiotic treatment and thought to be involved in plant defense mechanism by emitting volatile benzenoid esters. The cDNA clone of the gene was functionally expressed in Escherichia coli and its functions as SAM:benzoic acid-salicylic acid carboxymethyltransferase (AtBSMT1) demonstrated. The enzyme belongs to the SABATH family and its expression correlates perfectly with methylsalicylate emission when stress is applied to the plant. The enzyme is a homodimer of about 91 kDa. The pH optimum lies between 7 and 8. BSMT1 is highly expressed in flowers but is also found at lower levels in leaves and stems. The catalytic efficiency of AtBSMT1 with salicylic acid was about 50% higher than with benzoic acid. The strong expression of AtBSMT1 after wounding, alamethicin and methyl jasmonate treatment and Plutella xylostella herbivory supports the possible role of this enzyme in direct plant defense.
   enzyme: S-adenosyl-L-methionine:benzoic acid-salicylic acid carboxymethyltransferase [Arabidopsis lyrata], gene not recorded
   enzyme: Peaxi162Scf00245g00010 [Petunia axillaris], encoded by Peaxi162Scf00245g00010
   enzyme: Peaxi162Scf00047g01129 [Petunia axillaris], encoded by Peaxi162Scf00047g01129

Genes (20): NSGT1, AT2G23580, AT2G23560, ME8, MES1, AT2G23620, AT4G37150, Peaxi162Scf00423g00119, Peaxi162Scf03967g00005, Peaxi162Scf00423g00020, Peaxi162Scf00363g00003, Peaxi162Scf00047g01123, Peaxi162Scf00536g00911, Peaxi162Scf00901g00420, Peaxi162Scf01586g00008, Peaxi162Scf01586g00007, Peaxi162Scf00047g00116, SAMT1, Peaxi162Scf00245g00010, Peaxi162Scf00047g01129
